GRIN2B (glutamate receptor, ionotropic, N-methyl D-aspartate 2B)
Signalling relations curated in SPIKE. Organism: Homo sapiens.

- Member of: GRIN (family)
- Interacts with: ACTN2 (IP) [PMID 16713569]; FYN (IP) [PMID 16713569]; MAGI3 (Y2H) [PMID 10748157]; DLG4 [PMID 11937501]; PTPRG [PMID 19167335]; PTPRJ [PMID 19167335]; PTPRC [PMID 19167335]; PTPRB [PMID 19167335]; PTPN12 [PMID 19167335]